amy2al1 (ZFIN:ZDB-GENE-040426-1606)
GO-CAM causal activity model. Organism: Danio rerio.

Annotated activities:
- amy2al1 acts causally upstream of or within cellular response to estrogen stimulus [PMID 18618001]